Sodium-coupled sulphate, di- and tri-carboxylate transporters

Organism: Homo sapiens
Source: Reactome R-HSA-433137

Five human SLC13 genes encode sodium-coupled sulphate, di- and tri-carboxylate transporters located on the plasma membrane. Two transporters (NaS1 and NaS2) co-transport sulphate with sodium. The other members (NaDC1, NaDC3, and NaCT) co-transport sodium with di- and tri-carboxylates such as succinate, citrate and alpha-ketoglutarate (Pajor AM, 2006).
Evidence (PubMed): 16211368

Part of: SLC-mediated transport of inorganic anions

Steps (the source gives no order):

Reaction 1: NaS1 co-transports sulphate and a sodium ion
Inputs: Na+ [extracellular region] + SO4(2-) [extracellular region]
Outputs: SO4(2-) [cytosol] + Na+ [cytosol]
Enzyme or catalyst: SLC13A1 [plasma membrane], sodium:sulfate symporter activity
The human gene SLC13A1 encodes a sodium/sulphate co-transporter NaS1 (Lee A et al, 2000). NaS1 is almost exclusively expressed in the kidney and mediates sulphate reabsorption there.
Where:
  SO4(2-) = sulfate
Evidence (PubMed): 11161786

Reaction 2: NaS2 co-transports sulphate and two sodium ions
Inputs: 2 Na+ [extracellular region] + SO4(2-) [extracellular region]
Outputs: SO4(2-) [cytosol] + 2 Na+ [cytosol]
Enzyme or catalyst: SLC13A4 [plasma membrane], sodium:sulfate symporter activity
The human gene SLC13A4 encodes a sodium/sulphate co-transporter NaS2 (Girard JP et al, 1999). NaS2 is highly expressed in placenta and testis, mainly in high endothelial venules. Kinetic experiments suggest two sodium ions co-transported for every sulphate ion (Markovich D et al, 2005).
Evidence (PubMed): 10535998, 15607730

Participating genes (2): SLC13A1, SLC13A4